PPP2R2B (Homo sapiens): relations recorded in Comparative Toxicogenomics Database
Gene-to-gene relations here were derived automatically, often by joining two papers through a shared chemical. They need not mean that one gene acts on the other.

PPP2R2B has its expression controlled by NOG [PMID 27188386].
PPP2R2B is affected by 5-aza-2'-deoxycytidine [PMID 23300844]; Aflatoxin B2 alpha [PMID 30157460]; Arsenic [PMID 32525701]; CGP 52608 [PMID 28238834]; Copper [PMID 24690739, 30911355]; LY294002 [PMID 12710931]; Lasiocarpine [PMID 32234424]; N-methyl-4-phenylpyridinium; Nor-9-carboxy-delta9-THC [PMID 30521419]; O-methyleugenol [PMID 32234424]; aflatoxin B1 [PMID 22100608, 27153756, 30157460]; aflatoxin M1 [PMID 30928695]; all-trans-retinoic acid [PMID 16249480, 23724009]; benzo[a]pyrene [PMID 27901495, 30157460, 32234424]; benzo[a]pyrene diol epoxide I [PMID 19150397]; benzo[e]pyrene [PMID 30157460]; bisphenol A [PMID 31601247]; bleomycin A5 [PMID 21040473]; butanal [PMID 26079696]; caffeine [PMID 18444173]; chelator [PMID 30911355]; cisplatin [PMID 23300844, 27392435]; disulfiram [PMID 24690739]; dorsomorphin [PMID 27188386]; doxorubicin [PMID 29803840].
PPP2R2B is affected by fulvestrant [PMID 31601247]; genistein [PMID 18444173]; lead(0) [PMID 28903495]; melphalan [PMID 22363485]; mercury dibromide [PMID 26272509, 27188386]; methapyrilene [PMID 30157460]; methylmercury chloride [PMID 23179753, 26272509, 28001369]; mono(2-ethylhexyl) phthalate [PMID 36695872]; niclosamide [PMID 22576131]; p-chloromercuribenzoic acid [PMID 26272509, 27188386]; panobinostat [PMID 26272509, 27188386]; pentanal [PMID 26079696]; pesticide [PMID 28396702]; phenylmercury acetate [PMID 26272509, 27188386]; pioglitazone [PMID 32589349]; potassium chromate [PMID 22714537]; sulforaphane [PMID 31838189]; temozolomide [PMID 31758290]; triadimefon [PMID 26705709]; trichostatin A [PMID 26272509, 27188386]; valproic acid [PMID 23179753, 27188386, 29154799]; zoledronic acid [PMID 24714768].
PPP2R2B is in a complex with RORA.